# 1-Amino-2,4-dibromoanthraquinone
KEGG compound C19211

Properties
  Formula: C14H7Br2NO2
  Exact mass: 378.8844
  Mol weight: 381.02

Cross-references
  CAS: 81-49-2
  PubChem: 124489883
  ChEBI: 82304
